luteolin triglucuronide degradation

Organisms with evidence: Secale cereale
Source: PlantCyc 17.0

Reactions in order:
1. luteolin 7-O-[β-D-glucosyluronate-(1,2)-β-D-glucosiduronate]-4'-O-β-D-glucosiduronate + H2O => luteolin 7-O-β-D-diglucuronide + β-D-glucuronate (EC 3.2.1.31; RXN-15289)
   enzyme: luteolin triglucuronide β-glucuronidase [Secale cereale], gene not recorded (protein luteolin glucuronides β-glucuronidase); activated by 2-methoxyethanol; inhibited by D-galactaro-1,4-lactone, Cu2+, Ag+; located in cell wall (sensu Viridiplantae); evidence: PMID 24177970. Note: The enzyme catalyzing the deglucuronidation of luteolin glucuronides was identified in primary leaves of Secale cereale, partially purified and enzymatically characterized. The tetrameric β-glucuronidase was shown to specifically cleave the β-D-glucuronate from the 4'-position of the C-ring of luteolin 7-O-[β-D-glucuronosyl-(1,2)-β-D-glucuronide]-4'-O-β-D-glucuronide to yield luteolin 7-O-β-D-diglucuronide. However, the latter was not a suitable substrate for the β-glucuronidase which was not able to cleave the bond between the two β-D-glucuronate moieties. In contrast to that luteolin 7-O-β-D-glucuronide was accepted as substrate, albeit with lower efficiency, to release luteolin. Following the digestion and release of mesophyll protoplasts the activity of the β-glucuronidase was found to 90% in the digestion medium indicating a apoplastic localization of the β-glucuronidase.
2. luteolin 7-O-β-D-diglucuronide + H2O => luteolin 7-O-β-D-glucuronide + β-D-glucuronate (EC 3.2.1; RXN-15290)
   no enzyme is linked to this step in the database
3. luteolin 7-O-β-D-glucuronide + H2O => luteolin + β-D-glucuronate + H+ (EC 3.2.1.31; RXN-15291)
   enzyme: luteolin glucuronide β-glucuronidase [Secale cereale], gene not recorded (protein luteolin glucuronides β-glucuronidase); activated by 2-methoxyethanol; inhibited by Cu2+, D-galactaro-1,4-lactone, Ag+; located in cell wall (sensu Viridiplantae); evidence: PMID 24177970. Note: The enzyme catalyzing the deglucuronidation of luteolin glucuronides was identified in primary leaves of Secale cereale, partially purified and enzymatically characterized. The tetrameric β-glucuronidase was shown to specifically cleave the β-D-glucuronate from the 4'-position of the C-ring of luteolin 7-O-[β-D-glucuronosyl-(1,2)-β-D-glucuronide]-4'-O-β-D-glucuronide to yield luteolin 7-O-β-D-diglucuronide. However, the latter was not a suitable substrate for the β-glucuronidase which was not able to cleave the bond between the two β-D-glucuronate moieties. In contrast to that luteolin 7-O-β-D-glucuronide was accepted as substrate, albeit with lower efficiency, to release luteolin. Following the digestion and release of mesophyll protoplasts the activity of the β-glucuronidase was found to 90% in the digestion medium indicating a apoplastic localization of the β-glucuronidase.
4. 2 luteolin 7-O-β-D-diglucuronide + hydrogen peroxide => 2 radical of luteolin-7-O-diglucuronide + 2 H2O (EC 1.11.1.7; RXN-15288)
   enzyme: luteolin diglucuronide peroxidase N1 [Secale cereale], gene not recorded; evidence: PMID 17266998. Note: Three peroxidase isozymes, designated as N1, N2 and N3 have been isolated from cell walls of primary leaves of Secale cereale purified and enzymatically characterized. rPOXN1 (rye peroxidase N1) was extracted from the apoplast of 3 to 9 day old primary leaves and shown to accept luteolin 7-O-β-D-diglucuronide but not luteolin 7-O-[β-D-glucuronosyl-(1,2)-β-D-glucuronide]-4'-O-β-D-glucuronide as a natural substrate oxidizing the luteolin 7-O-diglucuronide to not further specified reaction products. The activity of rPOXN1 increased from day 3 to day 9 and coincided with the degradation and localization of luteolin 7-O-β-D-diglucuronide during primary leaf development. The rPOXN1 belongs to the neutral peroxidase group and showed an acidic pH optimum suitable for its extracellular environment. rPOXN1 exhibited a higher specificity for the 3'(5')/4'-OH groups of the C-ring of the luteolin diglucuronide than rPOX2 but lower than that of rPOX3.
   enzyme: luteolin diglucuronide peroxidase N2 [Secale cereale], gene not recorded; evidence: PMID 17266998. Note: Three peroxidase isozymes, designated as N1, N2 and N3 have been isolated from cell walls of primary leaves of Secale cereale purified and enzymatically characterized. rPOXN2 (rye peroxidase N2) was extracted from the apoplast of 3 to 9 day old primary leaves and shown to accept luteolin 7-O-β-D-diglucuronide but not luteolin 7-O-[β-D-glucuronosyl-(1,2)-β-D-glucuronide]-4'-O-β-D-glucuronide as a natural substrate oxidizing the luteolin 7-O-diglucuronide to not further specified reaction products. The activity of rPOXN2 increased from day 3 to day 9 and coincided with the degradation and localization of luteolin 7-O-β-D-diglucuronide during primary leaf development. The rPOXN2 belongs to the neutral peroxidase group and showed an acidic pH optimum suitable for its extracellular environment. rPOXN2 exhibited a somewhat lower specificity for the 3'(5')/4'-OH groups of the C-ring of the luteolin diglucuronide than rPOX1 and rPOX3.
   enzyme: luteolin diglucuronide peroxidase N3 [Secale cereale], gene not recorded; evidence: PMID 17266998. Note: Three peroxidase isozymes, designated as N1, N2 and N3 have been isolated from cell walls of primary leaves of Secale cereale purified and enzymatically characterized. rPOXN3 (rye peroxidase N3) was extracted from the apoplast of 3 to 9 day old primary leaves and shown to accept luteolin 7-O-β-D-diglucuronide but not luteolin 7-O-[β-D-glucuronosyl-(1,2)-β-D-glucuronide]-4'-O-β-D-glucuronide as a natural substrate oxidizing the luteolin 7-O-diglucuronide to not further specified reaction products. The activity of rPOXN3 increased from day 3 to day 9 and coincided with the degradation and localization of luteolin 7-O-β-D-diglucuronide during primary leaf development. The rPOXN3 belongs to the neutral peroxidase group but has an unusual alkalinic pH optimum at 8.5 for an extracellular peroxidase. rPOXN3 exhibited the highest specificity for the 3'(5')/4'-OH groups of the C-ring of the luteolin diglucuronide among the three characterized rye peroxidase isozymes.
   follows step 1

Identifier: PWY-7445
Pathway class: Flavonoid Degradation
Linked pathways: luteolin 7-O-[β-D-glucosyluronate-(1,2)-β-D-glucosiduronate]-4'-O-β-D-glucosiduronate -> luteolin triglucuronide biosynthesis
Expected taxonomic range: Magnoliopsida
References: PMID 11182292, 11216484, 24177970, 17266998

Summary:
Developing primary leaves of Secale cereale show a very distinct compartmentation and tissue specificity of flavonoids. Luteolin glucuronide such as luteolin 7-O-β-D-glucuronide and luteolin 7-O-[β-D-glucuronosyl-(1,2)-β-D-glucuronide]-4'-O-β-D-glucuronide accumulate only in the photosynthetically active mesophyll of the primary leaves of this plant. It appears that a connection exists between organogenesis, i.e. the primary leaf development and tissue specific distribution and metabolism of flavonoids. Following the biosynthesis of luteolin triglucuronides (see luteolin triglucuronide biosynthesis) the final product luteolin 7-O-[β-D-glucuronosyl-(1,2)-β-D-glucuronide]-4'-O-β-D-glucuronide of this pathway is transported to the extracellular space where it is subjected to degradation [PMID 24177970]. The activity of the enzymes so far identified and involved in the biodegradation of luteolin 7-O-[β-D-glucuronosyl-(1,2)-β-D-glucuronide]-4'-O-β-D-glucuronide, i.e. luteolin triglucuronide β-glucuronidase and various luteolin glucuronides specific peroxidases increase steadily during primary leaf development and peak at around day 7. That coincides with a drastic drop in the biosynthetic activities of the anabolic luteolin glucuronide glucuronosyltransferases. The first reaction of the pathway is catalyzed by a luteolin glucuronides specific β-glucuronidase which deglucuronidates luteolin 7-O-[β-D-glucuronosyl-(1,2)-β-D-glucuronide]-4'-O-β-D-glucuronide to yield luteolin 7-O-β-D-diglucuronide. The latter but not the former is substrate for three luteolin diglucuronide β-peroxidases (rPOXN1-N3) which specifically attack with varying efficiency luteolin glucuronide with free 3'(5')/4'-OH groups [PMID 17266998]. The resulting products of this reaction have not yet been characterized and remain to be identified. Although luteolin is also accepted by peroxidases [PMID 11182292] it seems unlikely to be a substrate in vivo as this flavone aglycon is found in the nonaqueous phase and not in the apoplastic space of the cell [PMID 17266998]. The luteolin glucuronide specific β-glucuronidase also catalyze the deglucuronidation of luteolin 7-O-β-D-glucuronide to form luteolin which is a activity also been observed in animals [PMID 11216484]. However, the rye luteolin glucuronide β-glucuronidase seems unable to cleave the bond between the two β-D-glucuronate of luteolin 7-O-β-D-diglucuronide, which constitutes a step in the pathway which remains to be elucidated.
